A KEGG ortholog group

[Reactions catalysed]
4-Hydroxy-2-oxo-heptanedioate <=> Succinate semialdehyde + Pyruvate (R01645)
Succinate semialdehyde + Pyruvate <=> 2,4-Dihydroxyhept-2-enedioate (R01647)

[Pathways]
Tyrosine metabolism (map00350)
Metabolic pathways (map01100)
Microbial metabolism in diverse environments (map01120)

[Functional classification]
Enzymes > 4. Lyases > 4.1  Carbon-carbon lyases > 4.1.2  Aldehyde-lyases > 4.1.2.52  this ortholog

The ortholog described above: 4-hydroxy-2-oxoheptanedioate aldolase
KEGG ortholog K02510
Symbol: hpaI, hpcH
EC: 4.1.2.52

[Genes in model organisms]
Pseudomonas aeruginosa PAO1: PA4128

[Cross-references]
COG: COG3836
GO: 0018802

[References]
Arcos M et al. The 3,4-dihydroxyphenylacetic acid catabolon, a catabolic unit for degradation of biogenic amines tyramine and dopamine in Pseudomonas putida U. Environ Microbiol 12:1684-704 (2010) doi:10.1111/j.1462-2920.2010.02233.x
